CRC1, Crc1p (Saccharomyces cerevisiae S288c)

Lipid-related gene in the LIPID MAPS Proteome Database (LMP007501). Gene ID 854267. UniProt Q12289.

Synonyms: -
Function: Transports carnitine, acetylcarnitine, propionylcarnitine and to a much lower extent medium- and long- chain acylcarnitines. {ECO:0000269 PubMed:10545096, ECO:0000269 PubMed:10622748}.
Similarity: Belongs to the mitochondrial carrier (TC 2.A.29) family
Similarity: Belongs to the mitochondrial carrier (TC 2.A.29) family. {ECO:0000305}.
Similarity: Contains 3 Solcar repeats. {ECO:0000255 PROSITE- ProRule:PRU00282}.
Subcellular Location: Mitochondrion inner membrane {ECO:0000305}; Multi-pass membrane protein {ECO:0000305}.
Subcellular Location: Mitochondrion inner membrane ; Multi-pass membrane protein .
Reactome pathways: Fatty acid, triacylglycerol, and ketone body metabolism; Import of palmitoyl-CoA into the mitochondrial matrix; Metabolism; Metabolism of lipids and lipoproteins
GO function: carnitine:acyl carnitine antiporter activity (IDA)
GO process: fatty acid metabolic process (IDA); transmembrane transport (IDA)
GO component: integral component of membrane (IEA); mitochondrial inner membrane (IDA)
Domains: Mitochondrial carrier domain; Mitochondrial substrate/solute carrier